# Chvl regulon

Organism: Oceanicola granulosus HTCC2516
Source: RegPrecise 3
Regulator type: Transcription factor
Size: 7 genes in 1 operons
Method: comparative genomics reconstruction; positions are relative to the first gene's start codon

Regulated operons:
- chvI-chvG-Jann_0538-manX-OG2516_08683-phbH-OG2516_08673. Site: GATTCG-(11)-GATTCG at -94 (score 8.2). Genes: chvI (OG2516_08703): DNA-binding response regulator ChvI; chvG (OG2516_08698): Sensor histidine kinase ChvG (EC 2.7.3.-); Jann_0538 (OG2516_08693): HPr kinase/phosphorylase (EC 2.7.1.-) (EC 2.7.4.-); manX (OG2516_08688): Uncharacterized P-loop ATPase protein UPF0042; OG2516_08683: PTS system IIA component, mannose/fructose/sorbose (Man) family; phbH (OG2516_08678): Phosphocarrier protein HPr EC=2.7.11.-; OG2516_08673: hypothetical protein.

Regulator family: OmpR
Regulator locus tag: OG2516_08703
Regulog: Chvl - Rhodobacterales
